Organism: Homo sapiens
Source: CORUM
Cell line: Sf9 cells
Purification: coimmunoprecipitation
Reference: PMID 25733868

Subunits (3):
- GNAI1 (G protein subunit alpha i1): Guanine nucleotide-binding protein G(i) subunit alpha-1
- GNB5 (G protein subunit beta 5): Guanine nucleotide-binding protein subunit beta-5
- GNGT1 (G protein subunit gamma transducin 1): Guanine nucleotide-binding protein G(T) subunit gamma-T1

Complex: Heterotrimeric G protein complex (GNAI1, GNB5, GNGT1)
Synonyms: GNAI1-GNB5-GNGT1 complex; G protein alpha-beta-gamma trimer; G-protein alphai1-beta5-gamma1 complex
Functions: heterotrimeric G-protein complex; signal transduction; regulation of G protein-coupled receptor signaling pathway
